Target: TAB2
Organism: Homo sapiens
Identifier: Q9NYJ8
Protein name: TGF-beta-activated kinase 1 and MAP3K7-binding protein 2

Regulation collected from pathway and interaction resources:
1. MAP3K7 (Mitogen-activated protein kinase kinase kinase 7) inhibits TAB2 [BioGRID, Cui2007, DIP, HINT, HPRD, InnateDB, IntAct, Lit-BM-17, Macrophage, NetPath, PhosphoPoint, SPIKE, Wang; PMID 27426733, 31250519, 36130827, 14743216, 22158122, 11259596, 16845370, 17158449, 18021073, 21903422, 22081109, 25642820, 31127032, 32707033, 35271311, 8638164, 18180283, 10882101, 12242293, 12609980, 14633987, 14670075, 15590691, 16603398, 17384642, 20200282, 19026643, 19232515, 19556242, 19955178, 20194509, 20538596, 22167179, 24061540, 24912525, 26432169, 27468689, 10838074, 11460167, 12372426, 11809792, 15327770, 17172402, 17145710]
2. TRAF6 (TNF receptor-associated factor 6) activates TAB2 [BioGRID, CancerCellMap, Cui2007, HINT, HPRD, InnateDB, IntAct, KEGG, KEGG-MEDICUS, Lit-BM-17, Macrophage, NetPath, SIGNOR, SPIKE, Wang; PMID 17720800, 10882101, 11259596, 11518704, 11809792, 12609980, 14633987, 15327770, 18180283, 18299187, 19675569, 12242293, 21988832, 12496252, 19112497, 22924441, 24061540, 24735611, 14751757, 14982987, 15492226, 1551980, 15932500, 15836773, 25290089, 16251197, 17145710]
3. CALM3 (Calmodulin-3) acts on TAB2 [ACSN, SPIKE; PMID 11274345, 11796223, 14741051, 15036616, 17593948, 18235236, 18855897, 19136967, 19608982, 2550447, 14743216]
4. IRAK1 (Interleukin-1 receptor-associated kinase 1) activates TAB2 [Cui2007, HINT, HPRD, InnateDB, NetPath, PhosphoPoint, SignaLink3, Wang; PMID 12242293, 18180283, 19675569, 23986494, 11518704, 11259596, 21071413, 23331499]
5. TAB3 (TGF-beta-activated kinase 1 and MAP3K7-binding protein 3) activates TAB2 [BioGRID, CancerCellMap, HINT, InnateDB, Macrophage, NetPath, SPIKE, Wang; PMID 34012913, 14633987, 21903422]
6. RIPK1 (Receptor-interacting serine/threonine-protein kinase 1) activates TAB2 [HINT, InnateDB, NetPath, SIGNOR, Wang; PMID 15327770, 16603398]
7. SMAD7 (SMAD family member 7) activates TAB2 [InnateDB, SIGNOR, SignaLink3, Wang; PMID 17384642, 23331499]
8. EIF2AK2 (Interferon-induced, double-stranded RNA-activated protein kinase) acts on TAB2 [HPRD, PhosphoPoint; PMID 12609980]
9. MALT1 (Mucosa-associated lymphoid tissue lymphoma translocation protein 1) activates TAB2 [SIGNOR, SPIKE; PMID 17948050]
10. RIPK2 (Receptor-interacting serine/threonine-protein kinase 2) activates TAB2 [InnateDB, Wang; PMID 18079694]
11. XIAP (E3 ubiquitin-protein ligase XIAP) activates TAB2 [HPRD, InnateDB, Wang; PMID 12048196]
12. Signalling regulators without a cited paper, each activates TAB2: BMP2, BMP4, BMPR1A, BMPR1B, BMPR2, HJV, RGMA, RGMB, STRAP, TGFB1, TGFB2, TGFB3, TGFBR1, TGFBR2, TICAM1, TLR3, WNT1 [Wang]
13. Signalling regulators without a cited paper, each inhibits TAB2: MAPK11, MAPK14, SMAD6, UBE2N, UBE2V1 [Wang]
14. AR (Androgen receptor) regulates transcription of TAB2 [HTRIdb; PMID 20610535]
15. FOXP3 (Forkhead box protein P3) regulates transcription of TAB2 [HTRIdb; PMID 20554955]
16. hsa-miR-155-5p targets the mRNA of TAB2 [miR2Disease, miRTarBase, miRecords; PMID 19193853, 20852130, 23449975]
17. hsa-miR-142-3p targets the mRNA of TAB2 [miRTarBase; PMID 22493297]
18. hsa-miR-23b-3p targets the mRNA of TAB2 [miRTarBase; PMID 22660635]
19. hsa-miR-27b* targets the mRNA of TAB2 [miRTarBase; PMID 33174006]
20. Binding partners, no direction known: APP [HINT, InnateDB; PMID 21244100, 21832049]; BAG2 [HINT, SPIKE; PMID 14743216, 33961781, 17145710]; CAMK2A [HINT, HuRI, IntAct; PMID 33961781, 32296183]; DYNC2I2 [InnateDB, Lit-BM-17; PMID 19521662]; FOSL1 [HuRI, IntAct; PMID 21988832, 32296183]; HDAC3 [HPRD, InnateDB; PMID 12150997]; NUMBL [HINT, HPRD, InnateDB, Lit-BM-17; PMID 18299187, 21988832]; RPS27A [DIP, SPIKE; PMID 22158122, 14743216]; TAB2 [HINT, InnateDB, Lit-BM-17, NetPath; PMID 11259596, 14633987, 14743216, 10882101, 11809792, 15327770, 15836773]; TNFRSF11A [HPRD, InnateDB, NetPath; PMID 11809792]; TRAF2 [CancerCellMap, HINT, HPRD, InnateDB, NetPath, SPIKE, Wang; PMID 14633987, 19150425]; UBC [BioGRID, DIP, HINT, Lit-BM-17, SPIKE; PMID 22819327, 22158122, 14743216, 15327770, 19373254, 19927120, 19935683, 23986494, 25296760, 25527291, 25752573, 28190767, 30348973, 32410369, 34242591, 21811235, 23807287]; ZBTB16 [InnateDB, Lit-BM-17; PMID 21988832]

Intercellular roles and location: intracellular
SIGNOR pathways: IL1 Signaling ; NF-KB Canonical
NetPath pathways: Interleukin-1 (IL-1); Receptor activator of nuclear factor kappa-B ligand (RANKL); Tumor necrosis factor (TNF) alpha
SignaLink pathways: Innate immune pathways; JAK/STAT; Receptor tyrosine kinase; Toll-like receptor